# Condensin loading
KEGG network element N01497, Homo sapiens
Type: Reference

## Definition
PP2A == Condensin_II -> TOP2A+KIF4A+DNMT3B == Condensin_I

## Steps
(1) PP2A (PPP2CA, PPP2CB+PPP2R1A, PPP2R1B+PPP2R5A, PPP2R5B, PPP2R5C, PPP2R5D, PPP2R5E) forms a complex with Condensin_II (SMC2+SMC4+NCAPH2+NCAPD3+NCAPG2).
(2) Condensin_II activates TOP2A+KIF4A+DNMT3B.
(3) TOP2A+KIF4A+DNMT3B forms a complex with Condensin_I (SMC2+SMC4+NCAPH+NCAPD2+NCAPG).

## Genes
  PPP2CA; protein phosphatase 2 catalytic subunit alpha (GeneID 5515)
  PPP2CB; protein phosphatase 2 catalytic subunit beta (GeneID 5516)
  PPP2R1A; protein phosphatase 2 scaffold subunit Aalpha (GeneID 5518)
  PPP2R1B; protein phosphatase 2 scaffold subunit Abeta (GeneID 5519)
  PPP2R5A; protein phosphatase 2 regulatory subunit B'alpha (GeneID 5525)
  PPP2R5B; protein phosphatase 2 regulatory subunit B'beta (GeneID 5526)
  PPP2R5C; protein phosphatase 2 regulatory subunit B'gamma (GeneID 5527)
  PPP2R5D; protein phosphatase 2 regulatory subunit B'delta (GeneID 5528)
  PPP2R5E; protein phosphatase 2 regulatory subunit B'epsilon (GeneID 5529)
  SMC2; structural maintenance of chromosomes 2 (GeneID 10592)
  SMC4; structural maintenance of chromosomes 4 (GeneID 10051)
  NCAPH2; non-SMC condensin II complex subunit H2 (GeneID 29781)
  NCAPD3; non-SMC condensin II complex subunit D3 (GeneID 23310)
  NCAPG2; non-SMC condensin II complex subunit G2 (GeneID 54892)
  TOP2A; DNA topoisomerase II alpha (GeneID 7153)
  KIF4A; kinesin family member 4A (GeneID 24137)
  DNMT3B; DNA methyltransferase 3 beta (GeneID 1789)
  NCAPH; non-SMC condensin I complex subunit H (GeneID 23397)
  NCAPD2; non-SMC condensin I complex subunit D2 (GeneID 9918)
  NCAPG; non-SMC condensin I complex subunit G (GeneID 64151)

## Network maps
  Chromosome cohesion and segregation (nt06512)

## References
  Uchiyama S and Fukui K. Condensin in Chromatid Cohesion and Segregation. Cytogenet Genome Res 147:212-6 (2015) doi:10.1159/000444868
  Takemoto A et al. The chromosomal association of condensin II is regulated by a noncatalytic function of PP2A. Nat Struct Mol Biol 16:1302-8 (2009) doi:10.1038/nsmb.1708
  Nielsen CF et al. Topoisomerase IIalpha is essential for maintenance of mitotic chromosome structure. Proc Natl Acad Sci U S A 117:12131-12142 (2020) doi:10.1073/pnas.2001760117
  Poonperm R et al. Interdependency and phosphorylation of KIF4 and condensin I are essential for organization of chromosome scaffold. PLoS One 12:e0183298 (2017) doi:10.1371/journal.pone.0183298
  Geiman TM et al. Isolation and characterization of a novel DNA methyltransferase complex linking DNMT3B with components of the mitotic chromosome condensation machinery. Nucleic Acids Res 32:2716-29 (2004) doi:10.1093/nar/gkh589
